a ganglioside Ac-O-8-GD3 = a ganglioside Ac-O-9-GD3
Rhea reaction RHEA:79523

Left side:
- a ganglioside Ac-O-8-GD3 [α-N-acetyl-8-O-acetylneuraminosyl-(2→8)-α-N-acetylneuraminosyl-(2→3)-β-D-galactosyl-(1→4)-β-D-glucosyl-(1↔1)-ceramide(2−)]: CHEBI:230457; formula C40H61N3O30R2, charge -2; SMILES [1*][C@@H](O)[C@H](CO[C@@H]1O[C@H](CO)[C@@H](O[C@@H]2O[C@H](CO)[C@H](O)[C@H](O[C@]3(C(=O)[O-])C[C@H](O)[C@@H](NC(C)=O)[C@H]([C@H](O)[C@@H](CO)O[C@]4(C(=O)[O-])C[C@H](O)[C@@H](NC(C)=O)[C@H]([C@H](O)[C@@H](CO)OC(C)=O)O4)O3)[C@H]2O)[C@H](O)[C@H]1O)NC([2*])=O
Right side:
- a ganglioside Ac-O-9-GD3 [α-N-acetyl-9-O-acetylneuraminosyl-(2→8)-α-N-acetylneuraminosyl-(2→3)-β-D-galactosyl-(1→4)-β-D-glucosyl-(1↔1)-ceramide(2−)]: CHEBI:230459; formula C40H61N3O30R2, charge -2; SMILES [1*][C@@H](O)[C@H](CO[C@@H]1O[C@H](CO)[C@@H](O[C@@H]2O[C@H](CO)[C@H](O)[C@H](O[C@]3(C(=O)[O-])C[C@H](O)[C@@H](NC(C)=O)[C@H]([C@H](O)[C@@H](CO)O[C@]4(C(=O)[O-])C[C@H](O)[C@@H](NC(C)=O)[C@H]([C@H](O)[C@H](O)COC(C)=O)O4)O3)[C@H]2O)[C@H](O)[C@H]1O)NC([2*])=O
Reaction SMILES (left to right): [1*][C@@H](O)[C@H](CO[C@@H]1O[C@H](CO)[C@@H](O[C@@H]2O[C@H](CO)[C@H](O)[C@H](O[C@]3(C(=O)[O-])C[C@H](O)[C@@H](NC(C)=O)[C@]([H])([C@H](O)[C@@H](CO)O[C@]4(C(=O)[O-])C[C@H](O)[C@@H](NC(C)=O)[C@]([H])([C@H](O)[C@@H](CO)OC(C)=O)O4)O3)[C@H]2O)[C@H](O)[C@H]1O)NC([2*])=O>>[1*][C@@H](O)[C@H](CO[C@@H]1O[C@H](CO)[C@@H](O[C@@H]2O[C@H](CO)[C@H](O)[C@H](O[C@]3(C(=O)[O-])C[C@H](O)[C@@H](NC(C)=O)[C@]([H])([C@H](O)[C@@H](CO)O[C@]4(C(=O)[O-])C[C@H](O)[C@@H](NC(C)=O)[C@]([H])([C@H](O)[C@H](O)COC(C)=O)O4)O3)[C@H]2O)[C@H](O)[C@H]1O)NC([2*])=O
Status: approved, chemically balanced.
Comment: This reaction can occur spontaneously.
General form of 1 reaction(s):
- a ganglioside Ac-O-8-GD3(d18:1(4E)) = a ganglioside Ac-O-9-GD3(d18:1(4E)) (RHEA:79527)

Literature: PMID:18677580
